Organism: Campylobacter jejuni subsp. jejuni serotype O:23/36 (strain 81-176)

Member: S-adenosylmethionine:tRNA ribosyltransferase-isomerase, gene queA (CJJ81176_0605), UniProt A1VYT7, EC 2.4.99.17
  7-aminomethyl-7-carbaguanosine(34) in tRNA + S-adenosyl-L-methionine = epoxyqueuosine(34) in tRNA + adenine + L-methionine + 2 H(+) [RHEA:32155]
  Location: Cytoplasm
  Evidence for the pathway: by sequence model
Member: NADPH-dependent 7-cyano-7-deazaguanine reductase, gene queF (CJJ81176_0020), UniProt A1W1X5, EC 1.7.1.13
  7-aminomethyl-7-carbaguanine + 2 NADP(+) = 7-cyano-7-carbaguanine + 2 NADPH + 3 H(+) [RHEA:13409]
  Location: Cytoplasm
  Evidence for the pathway: by sequence model
Member: Queuine tRNA-ribosyltransferase, gene tgt (CJJ81176_1028), UniProt A1VZZ8, EC 2.4.2.29
  7-aminomethyl-7-carbaguanine + guanosine(34) in tRNA = 7-aminomethyl-7-carbaguanosine(34) in tRNA + guanine [RHEA:24104]
  Cofactors: Zn(2+)
  Function: Catalyzes the base-exchange of a guanine (G) residue with the queuine precursor 7-aminomethyl-7-deazaguanine (PreQ1) at position 34 (anticodon wobble position) in tRNAs with GU(N) anticodons (tRNA-Asp, -Asn, -His and -Tyr). Catalysis occurs through a double-displacement mechanism. The nucleophile active site attacks the C1' of nucleotide 34 to detach the guanine base from the RNA, forming a covalent enzyme-RNA intermediate. The proton acceptor active site deprotonates the incoming PreQ1, allowing a nucleophilic attack on the C1' of the ribose to form the product. After dissociation, two additional enzymatic reactions on the tRNA convert PreQ1 to queuine (Q), resulting in the hypermodified nucleoside queuosine (7-(((4,5-cis-dihydroxy-2-cyclopenten-1-yl)amino)methyl)-7-deazaguanosine).
  Evidence for the pathway: by sequence model

Pathway: tRNA-queuosine biosynthesis (trna modification) in Campylobacter jejuni subsp. jejuni serotype O:23/36 (strain 81-176).
